L-tryptophan biosynthesis in Clavibacter michiganensis subsp. michiganensis (strain NCPPB 382)

Class: Amino-acid biosynthesis

Sub-pathway: L-tryptophan from chorismate
Step 2 of 5: Anthranilate phosphoribosyltransferase, gene trpD (CMM_1833), UniProt A5CS25, EC 2.4.2.18
  N-(5-phospho-beta-D-ribosyl)anthranilate + diphosphate = 5-phospho-alpha-D-ribose 1-diphosphate + anthranilate [RHEA:11768]
  Cofactors: Mg(2+)
  Evidence for the pathway: by sequence model
Step 5 of 5: Tryptophan synthase beta chain, gene trpB (CMM_1763), UniProt A5CRV6, EC 4.2.1.20
  (1S,2R)-1-C-(indol-3-yl)glycerol 3-phosphate + L-serine = D-glyceraldehyde 3-phosphate + L-tryptophan + H2O [RHEA:10532]
  Cofactors: pyridoxal 5'-phosphate
  Function: The beta subunit is responsible for the synthesis of L-tryptophan from indole and L-serine.
  Evidence for the pathway: by sequence model
